A compound

Properties
- Formula: C5H10O6
- Exact mass: 166.0477
- Mol weight: 166.13

Reactions
- (4R,5S)-4,5,6-Trihydroxy-2,3-dioxohexanoate + H2O <=> this compound + CO2 (R04784, EC 4.1.1.-)
- this compound <=> 2-Dehydro-3-deoxy-L-arabinonate + H2O (R12761, EC 4.2.1.176)

Pathways
- Pentose and glucuronate interconversions (map00040)
- Ascorbate and aldarate metabolism (map00053)
- Metabolic pathways (map01100)

Name of this compound: L-Lyxonate
KEGG compound C05412
Also called: L-Lyxonic acid

Cross-references
- PubChem: 7778
- ChEBI: 6268
- J-GLOBAL: J237.995C
